Molecular pathways linking ferroptosis to atherosclerosis
Insights Into Macrophage Ferroptosis: Implications for Atherosclerosis. Xiehui Chen, et al. Cell Prolif. 2026 Mar;59(3). PMC12961552, F1

Molecular pathways linking ferroptosis to atherosclerosis. Iron accumulation and ox‐LDL, pivotal in lipid peroxidation, trigger ferroptosis and propel atherosclerosis. Fe3+ is transported into cells via TFR1 and transformed into Fe2+ via the Fenton reaction. An excess of Fe2+ results in cellular iron overload, promoting ferroptosis and boosting ROS generation within cells, which triggers M1 macrophage polarisation via the acetyl‐p53 pathway, thus contributing to AS development. Ox‐LDL boosts hepcidin expression via the TLR4/NF‐κB pathway, leading to FPN degradation, thus increasing intracellular iron and ferroptosis. Ox‐LDL also synergizes with iron in lipid peroxidation, with Gpx4 as the principal defence. The relationship between ferroptosis and atherosclerosis might be modulated through angiogenesis and inflammation pathways

Candidate Homo sapiens genes, from OCR of the figure and alias matching: TLR4, SLC7A11, SI, ATF3, HAMP, GPX4
